Organism: Pseudomonas aeruginosa (strain ATCC 15692 / DSM 22644 / CIP 104116 / JCM 14847 / LMG 12228 / 1C / PRS 101 / PAO1)

Sub-pathway: 5-phospho-alpha-D-ribose 1-diphosphate from D-ribose 5-phosphate (route I)
Step 1 of 1: Ribose-phosphate pyrophosphokinase, gene prs (PA4670), UniProt Q9HVC5, EC 2.7.6.1
  D-ribose 5-phosphate + ATP = 5-phospho-alpha-D-ribose 1-diphosphate + AMP + H(+) [RHEA:15609]
  Cofactors: Mg(2+)
  Location: Cytoplasm
  Evidence for the pathway: by sequence model

Pathway: 5-phospho-alpha-D-ribose 1-diphosphate biosynthesis (metabolic intermediate biosynthesis) in Pseudomonas aeruginosa (strain ATCC 15692 / DSM 22644 / CIP 104116 / JCM 14847 / LMG 12228 / 1C / PRS 101 / PAO1).
